Biosynthesis of ectoine in Streptomyces anulatus

Organism: Streptomyces anulatus (NCBI taxon 1892)
Biosynthetic class: other
Locus: AY524544.1
Annotation: completeness unknown, quality questionable.

Compounds
- ectoine: C6H10N2O2, 142.0742 Da; SMILES CC1=NCC[C@H](N1)C(=O)O; database ids pubchem:126041

Genes, in cluster order
- thpA (AAS02094.1): ThpA
- thpB (AAS02095.1): ThpB. predicted role: biosynthetic, additional; domain order Aminotran_3
- thpC (AAS02096.1): ThpC. predicted role: biosynthetic; domains ectoine_synt
- thpD (AAS02097.1): ThpD. predicted role: biosynthetic, additional; domains PhyH

References: PMID 15128576